Caption: Biosynthetic pathway map of dammarane-type ginsenoside in P. ginseng. FPP: farnesyl pyrophosphate; PPD: protopanaxadiol.
Paper: PgMYB2, a MeJA-Responsive Transcription Factor, Positively Regulates the Dammarenediol Synthase Gene Expression in Panax Ginseng. Tuo Liu, et al. Int J Mol Sci. 2019 May;20(9):2219. PMC6539309, Figure 1
Pathway figure: Biosynthetic pathway map of dammarane-type ginsenoside in P
